Pathway: thiamine diphosphate biosynthesis
Organism: Campylobacter jejuni subsp. doylei (strain ATCC BAA-1458 / RM4099 / 269.97)

Class: Cofactor biosynthesis

Member: Phosphomethylpyrimidine synthase, gene thiC (JJD26997_1485), UniProt A7H4T0, EC 4.1.99.17
  5-amino-1-(5-phospho-beta-D-ribosyl)imidazole + S-adenosyl-L-methionine = 4-amino-2-methyl-5-(phosphooxymethyl)pyrimidine + CO + 5'-deoxyadenosine + formate + L-methionine + 3 H(+) [RHEA:24840]
  Cofactors: [4Fe-4S] cluster
  Function: Catalyzes the synthesis of the hydroxymethylpyrimidine phosphate (HMP-P) moiety of thiamine from aminoimidazole ribotide (AIR) in a radical S-adenosyl-L-methionine (SAM)-dependent reaction.
  Evidence for the pathway: by sequence model
Member: Thiazole synthase, gene thiG (JJD26997_0736), UniProt A7H2Z6, EC 2.8.1.10
  [ThiS sulfur-carrier protein]-C-terminal-Gly-aminoethanethioate + 2-iminoacetate + 1-deoxy-D-xylulose 5-phosphate = [ThiS sulfur-carrier protein]-C-terminal Gly-Gly + 2-[(2R,5Z)-2-carboxy-4-methylthiazol-5(2H)-ylidene]ethyl phosphate + 2 H2O + H(+) [RHEA:26297]
  Location: Cytoplasm
  Evidence for the pathway: by sequence model
